# Small cell lung cancer
KEGG disease H00013
Category: Cancer

Lung cancer is a leading cause of cancer death among men and women in industrialized countries. Small cell lung carcinoma (SCLC) is a highly aggressive neoplasm, which accounts for approximately 25% of all lung cancer cases. Molecular mechanisms altered in SCLC include induced expression of oncogene, MYC, and loss of tumorsuppressor genes, such as p53, PTEN, RB, and FHIT. The overexpression of MYC proteins in SCLC is largely a result of gene amplification. Such overexpression leads to more rapid proliferation and loss of terminal differentiation. Mutation or deletion of p53 or PTEN can lead to more rapid proliferation and reduced apoptosis. The retinoblastoma gene RB1 encodes a nuclear phosphoprotein that helps to regulate cell-cycle progression. The fragile histidine triad gene FHIT encodes the enzyme diadenosine triphosphate hydrolase, which is thought to have an indirect role in proapoptosis and cell-cycle control.

Genes
MYC (amplification) (MYC proto-oncogene, bHLH transcription factor)
BCL2 (overexpression) (BCL2 apoptosis regulator)
FHIT (fragile histidine triad diadenosine triphosphatase)
TP53 (tumor protein p53)
RB1 (RB transcriptional corepressor 1)
PTEN (phosphatase and tensin homolog)
PPP2R1B (protein phosphatase 2 scaffold subunit Abeta)

Pathways
Apoptosis (hsa04210)

Networks
Small cell lung cancer (nt06267)
Chromosome cohesion and segregation (nt06512)
Apoptosis (nt06524)

Drugs
Methotrexate sodium
Etoposide
Etoposide phosphate
Topotecan hydrochloride
Nivolumab
Durvalumab
Atezolizumab
Tarlatamab
Lurbinectedin
Trilaciclib dihydrochloride

Disease pathway maps
Small cell lung cancer (hsa05222)

Classification
Human diseases in ICD-11 classification > 02 Neoplasms > Malignant neoplasms, except primary neoplasms of lymphoid, haematopoietic, central nervous system or related tissues > Malignant neoplasms, stated or presumed to be primary, of specified sites, except of lymphoid, haematopoietic, central nervous system or related tissues > Malignant neoplasms of middle ear, respiratory or intrathoracic organs > 2C25  Malignant neoplasms of bronchus or lung
Pathway-based classification of diseases > Signal transduction > nt06526  MAPK signaling
Pathway-based classification of diseases > Cellular processes > nt06512  Chromosome cohesion and segregation
Pathway-based classification of diseases > Cellular processes > nt06524  Apoptosis
Tumor markers [br08442.html]
Cancer-associated carbohydrates [br08441.html]

Cross-references
ICD-11: 2C25.1
MeSH: D055752

References
Yokota J et al. Genetic alterations responsible for metastatic phenotypes of lung cancer cells. Clin Exp Metastasis 20:189-93 (2003) doi:10.1023/a:1022978932215
Sanchez-Cespedes M. Dissecting the genetic alterations involved in lung carcinogenesis. Lung Cancer 40:111-21 (2003) doi:10.1016/S0169-5002(03)00033-3
Mitsuuchi Y and Testa JR. Cytogenetics and molecular genetics of lung cancer. Am J Med Genet 115:183-8 (2002) doi:10.1002/ajmg.10692
Panani AD and Roussos C. Cytogenetic and molecular aspects of lung cancer. Cancer Lett 239:1-9 (2006) doi:10.1016/j.canlet.2005.06.030
Saksela K et al. Amplification of the c-myc oncogene in a subpopulation of human small cell lung cancer. Cancer Res 45:1823-7 (1985) PMID:2983887 [MYC amplification]
Olejniczak ET et al. Integrative genomic analysis of small-cell lung carcinoma reveals correlates of sensitivity to bcl-2 antagonists and uncovers novel chromosomal gains. Mol Cancer Res 5:331-9 (2007) PMID:17426248 [BCL2 overexpression]
Sozzi G et al. The FHIT gene 3p14.2 is abnormal in lung cancer. Cell 85:17-26 (1996) PMID:8620533 [FHIT]
Takahashi T et al. p53: a frequent target for genetic abnormalities in lung cancer. Science 246:491-4 (1989) PMID:2554494 [TP53]
Yandell DW et al. Oncogenic point mutations in the human retinoblastoma gene: their application to genetic counseling. N Engl J Med 321:1689-95 (1989) PMID:2594029 [RB1]
Yokomizo A et al. PTEN/MMAC1 mutations identified in small cell, but not in non-small cell lung cancers. Oncogene 17:475-9 (1998) PMID:9696041 [PTEN]
Wang SS et al. Alterations of the PPP2R1B gene in human lung and colon cancer. Science 282:284-7 (1998) PMID:9765152 [PPP2R1B]
